Pathway figure: Mathematical Modeling of Mutant Transferrin-CRM107 Molecular Conjugates for Cancer Therapy
Paper: Mathematical Modeling of Mutant Transferrin-CRM107 Molecular Conjugates for Cancer Therapy. Dennis J. Yoon, et al. J Theor Biol. ;416:88-98. PMC5310938, F1

Caption: For this part of the pathway, holo-Tf conjugated with DT enters the cell through TfR, then internalized as a holo-Tf/TfR complex. DT can then be cleaved, and DTA is released into the cytosol. After iron from Tf is released, the apo-Tf/TfR complex is either degraded or recycled. For the recycled apo-Tf/TfR complex, the apo-Tf is released when it returns to the cell surface.
